sulfoacetaldehyde degradation III

2 reactions in ModelSEED biochemistry, ordered through shared intermediates.

1. isethionate:NADP+ oxidoreductase (rxn06187): Sulfoacetaldehyde + AH2 <=> Isethionate + A. EC 1.1.1.313
2. isethionate:NADP+ oxidoreductase (rxn39348): NADPH + H+ + Sulfoacetaldehyde <=> NADP + Isethionate. EC 1.1.1.313; dG'0 -6.9 +/- 0.3 kcal/mol (eQuilibrator)

Classes: Sulfoacetaldehyde Degradation; Sulfur Compound Metabolism; Inorganic Nutrient Metabolism; Degradation/Utilization/Assimilation